# C-X-C chemokine receptor type 4 (gene CXCR4, UniProt P61073, HMDBP07643, locus 2q21); also called CD184 antigen, CXC-R4, CXCR-4, FB22, Fusin, HM89, LCR1, LESTR, Leukocyte-derived seven transmembrane domain receptor, NPYRL, SDF-1 receptor, Stromal cell-derived factor 1 receptor

Organism: Homo sapiens
Location: Cell membrane; Multi-pass membrane protein
General function: Involved in G-protein coupled receptor protein signaling pathway
Specific function: Receptor for the C-X-C chemokine CXCL12/SDF-1 that transduces a signal by increasing intracellular calcium ions levels and enhancing MAPK1/MAPK3 activation. Acts as a receptor for extracellular ubiquitin; leading to enhance intracellular calcium ions and reduce cellular cAMP levels. Involved in haematopoiesis and in cardiac ventricular septum formation. Plays also an essential role in vascularization of the gastrointestinal tract, probably by regulating vascular branching and/or remodeling processes in endothelial cells. Could be involved in cerebellar development. In the CNS, could mediate hippocampal-neuron survival. Acts as a coreceptor (CD4 being the primary receptor) for HIV-1 X4 isolates and as a primary receptor for some HIV-2 isolates. Promotes Env-mediated fusion of the virus
Domains: 7tm_1 (PF00001)

## Associated metabolites
Calcium; Plerixafor (PMID 18847313); Lipopolysaccharide

## Gene Ontology
Component: cell part; integral to membrane; intrinsic to membrane; membrane part
Function: peptide receptor activity; peptide receptor activity, g-protein coupled; c-x-c chemokine receptor activity; g-protein chemoattractant receptor activity; chemokine receptor activity; c-c chemokine receptor activity; molecular transducer activity; signal transducer activity; receptor activity
Process: g-protein coupled receptor protein signaling pathway; signaling; signaling pathway; cell surface receptor linked signaling pathway

## References
PMID 15815621, PMID 15489334, PMID 18669648, PMID 18220336, PMID 7505609, PMID 9427609, PMID 10089882, PMID 8329116, PMID 8234909, PMID 8325644, PMID 8276799, PMID 8629022, PMID 9468539, PMID 9599023, PMID 10480633, PMID 9879064, PMID 10452968, PMID 8752280, PMID 8752281, PMID 8849450, PMID 8929542, PMID 10074122, PMID 10644702, PMID 10756055, PMID 11027346, PMID 12034737, PMID 14602072, PMID 12692554, PMID 17077324, PMID 19116316, PMID 20048153, PMID 20228059, PMID 20505072, PMID 16725153